EC 2.6.1.85: aminodeoxychorismate synthase

Other names: 4-amino-4-deoxychorismate synthase; ADC synthase
Class: Transferases (EC 2.-.-.-) > Transferring nitrogenous groups (EC 2.6.-.-) > Transaminases (EC 2.6.1.-)
Reaction catalysed:
- chorismate + L-glutamine = 4-amino-4-deoxychorismate + L-glutamate
Rhea reactions: chorismate + L-glutamine = 4-amino-4-deoxychorismate + L-glutamate (RHEA:11672)
Comments:
- The enzyme is composed of two parts, a glutaminase (PabA in Escherichia coli) and an aminotransferase (PabB).
- In the absence of PabA and glutamine (but in the presence of Mg(2+)), PabB can convert ammonia and chorismate into 4-amino-4-deoxychorismate.
- PabA converts glutamine into glutamate only in the presence of stoichiometric amounts of PabB.
- In many organisms, including plants, the genes encoding the two proteins have fused to encode a single bifunctional protein. This enzyme is coupled with EC 4.1.3.38 to form 4-aminobenzoate. cf. EC 2.6.1.123.
- Formerly EC 6.3.5.8.
Cofactors recorded on its proteins: Mg(2+) (6)
Pathways recorded on its proteins:
- Cofactor biosynthesis; tetrahydrofolate biosynthesis; 4-aminobenzoate from chorismate (17)
- Antibiotic biosynthesis; candicidin biosynthesis (3)
- Antibiotic biosynthesis (2)
- Amino-acid biosynthesis; L-tryptophan biosynthesis; L-tryptophan from chorismate (1)

Swiss-Prot proteins (20 in 15 organisms):
- Arabidopsis thaliana (Mouse-ear cress): ADCS (Q8LPN3)
- Bacillus subtilis (strain 168): pabA (P28819), pabB (P28820)
- Escherichia coli (strain K12): pabA (P00903), pabB (P05041)
- Klebsiella aerogenes (Enterobacter aerogenes): pabA (P06194), pabB (P12679)
- Lactococcus lactis subsp. lactis (Streptococcus lactis): pabB (P27629)
- Oryza sativa subsp. japonica (Rice): ADCS (Q5Z856)
- Saccharomyces cerevisiae (strain ATCC 204508 / S288c) (Baker's yeast): ABZ1 (P37254)
- Salmonella typhimurium (strain LT2 / SGSC1412 / ATCC 700720): pabA (P06193), pabB (P12680)
- Schizosaccharomyces pombe (strain 972 / ATCC 24843) (Fission yeast): SPBP8B7.29 (O94277)
- Serratia marcescens: pabA (P06195)
- Solanum lycopersicum (Tomato) (Lycopersicon esculentum): ADCS (Q6TAS3)
- Streptomyces griseus: pabAB (P32483)
- Streptomyces lividans: P27627, pabB (P27630)
- Streptomyces pristinaespiralis: papA (P72539)
- Streptomyces venezuelae (strain ATCC 10712 / CBS 650.69 / DSM 40230 / JCM 4526 / NBRC 13096 / PD 04745): cmlB (F2RB79)
